# Ketotifen fumarate (JP18/USAN)
KEGG drug D01332
Also called: Zaditen (TN)

## Properties
* Formula: C19H19NOS. C4H4O4
* Exact mass: 425.1297
* Mol weight: 425.50

## Efficacy
* Antiallergic, Antiasthmatic, H1 receptor antagonist

## Targets
* HRH1

## Pathways of the targets
* Neuroactive ligand-receptor interaction (hsa04080)
* Inflammatory mediator regulation of TRP channels (hsa04750)

## Class
* Anti-allergic agent
* DG01557  Histamine receptor antagonist
* DG01482  Histamine receptor H1 antagonist

## Classification
* Anatomical Therapeutic Chemical (ATC) classification > R RESPIRATORY SYSTEM > R06 ANTIHISTAMINES FOR SYSTEMIC USE > R06A ANTIHISTAMINES FOR SYSTEMIC USE > R06AX Other antihistamines for systemic use > R06AX17 Ketotifen
* Anatomical Therapeutic Chemical (ATC) classification > S SENSORY ORGANS > S01 OPHTHALMOLOGICALS > S01G DECONGESTANTS AND ANTIALLERGICS > S01GX Other antiallergics > S01GX08 Ketotifen
* Therapeutic category of drugs in Japan > 1  Agents affecting nervous system and sensory organs > 13  Agents affecting sensory organs > 131  Ophthalmic agents > 1319  Others
* Therapeutic category of drugs in Japan > 1  Agents affecting nervous system and sensory organs > 13  Agents affecting sensory organs > 132  Otic and nasal agents > 1329  Others
* Therapeutic category of drugs in Japan > 4  Agents affecting cellular function > 44  Allergic agents > 449  Miscellaneous > 4490  Miscellaneous
* Classification of Japanese OTC drugs > Agents for ophthalmologic use > 64 Allergy eye drops
* Classification of Japanese OTC drugs > Agents for otolaryngologic use > 69 Oral medicine for nasal inflammation
* Classification of Japanese OTC drugs > Agents for otolaryngologic use > 70 Nasal sprays for inflammation
* Risk category of Japanese OTC drugs > Second-class OTC drugs > Inorganic and organic chemicals > Ketotifen
* Drug groups > Anti-allergic agent > DG01557  Histamine receptor antagonist > DG01482  Histamine receptor H1 antagonist > DG01115  Ketotifen
* Drug classes > Anti-allergic agent > DG01482  Histamine receptor H1 antagonist
* Target-based classification of drugs > G Protein-coupled receptors > Rhodopsin family > Histamine > HRH1
* Drugs listed in the Japanese Pharmacopoeia > Chemicals
* New drug approvals in the USA [br08319.html] > New molecular entities and new therapeutic biological products
* New drug approvals in the USA, Europe and Japan [br08328.html] > Approval dates by FDA, EMA and PMDA
* Rx-to-OTC switch list in Japan [br08314.html]

## Comment
* Therapeutic category: 1319 1329 4490
* ATC code: R06AX17 S01GX08
* Chemical structure group: DG01115
* Product (DG01115): D01332<JP>

## Cross-references
* CAS: 34580-14-8
* PubChem: 7848395
* LigandBox: D01332
* NIKKAJI: J245.473D
